Curated chemical-gene interactions, Comparative Toxicogenomics Database
Organism: Mus musculus

Interactions in context:
- [CYP1A1 protein results in increased metabolism of Benzo(a)pyrene] which results in increased abundance of the compound (PMID 2154339, 24530354)

Compound: benzo(a)pyrene 7,8-dihydrodiol (MeSH C017228)
